Organism: Rickettsia felis (strain ATCC VR-1525 / URRWXCal2) (Rickettsia azadi)

Member: Phosphatidylglycerol--prolipoprotein diacylglyceryl transferase, gene lgt (RF_0133), UniProt Q4UN74, EC 2.5.1.145
  L-cysteinyl-[prolipoprotein] + a 1,2-diacyl-sn-glycero-3-phospho-(1'-sn-glycerol) = an S-1,2-diacyl-sn-glyceryl-L-cysteinyl-[prolipoprotein] + sn-glycerol 1-phosphate + H(+) [RHEA:56712]
  Location: Cell inner membrane; Multi-pass membrane protein
  Evidence for the pathway: by sequence model

Pathway: lipoprotein biosynthesis (diacylglyceryl transfer) (protein modification) in Rickettsia felis (strain ATCC VR-1525 / URRWXCal2) (Rickettsia azadi).
